Sterol regulatory element-binding protein (SREBPs) is involved in the activation of M1-type macrophages
Role of the Sterol Regulatory Element Binding Protein Pathway in Tumorigenesis. Tao Jiang, et al. Front Oncol. 2020;10:1788. PMC7506081, F3

Sterol regulatory element-binding protein (SREBPs) is involved in the activation of M1-type macrophages. M1 macrophages use glycolysis as the main way of energy supply. The tricarboxylic acid cycle is disrupted in M1 macrophages, leading to the accumulation of citrate and succinate. Succinate can activate HIF1α, which in turn leads to the release of proinflammatory factors. LPS induces the activation of NF-κB through TLR4 dependent and independent pathways. Activation of NF-κB induces the expression of SREBPs, promoting lipid synthesis and accumulation. ACLY, as a downstream gene of SREBP, participates in lipid synthesis and drives the release of ROS, NO, PGE2. SREBPs also activate Nlrp1a and Nlrp1c, which lead to the release of proinflammatory factors.

Candidate Homo sapiens genes, from OCR of the figure and alias matching: TLR4, MYD88, ACLY, CCL3, CCL2
